# ATG7
Type: protein
Organism: Homo sapiens
Identifier: O95352
Protein name: Ubiquitin-like modifier-activating enzyme ATG7

Targets:
- ATG7 up-regulates ATG12 by binding. PMID 18704115
- ATG7 up-regulates the activity of GABARAPL2 by binding. PMID 16303767
- ATG7 up-regulates MAP1LC3A by binding. PMID 22170151
- ATG7 up-regulates MAP1LC3B by binding. PMID 22170151
- ATG7 up-regulates the activity of MAP1LC3C by binding. PMID 22170151